Relations of Homo sapiens SNORD118 in Comparative Toxicogenomics Database, through Pathway Commons

SNORD118 is affected by DDT [PMID 25014179]; aristolochic acid A [PMID 33212167]; doxorubicin [PMID 29803840].